Metabolic liver disease in diabetes – From mechanisms to clinical trials
Metabolic liver disease in diabetes – From mechanisms to clinical trials. Bedair Dewidar, et al. Metabolism. 2020 Oct;111:154299-154299. PMC7305712, Fig. 2

Altered signaling and pathogenic mechanisms in hepatocytes during NAFLD progression a) insulin signaling in healthy hepatocytes suppress endogenous glucose production through inhibition of gluconeogenesis and increasing glycogen synthesis b) steatotic hepatocytes are characterized by disturbed lipid metabolism i.e., 1) there is increase in FFA influx which enters the liver through fatty acid transport proteins (FATP) and leads to 2) increased mitochondrial fatty acid oxidation, 3) formation of lipid toxic intermediates e.g. sn 1,2 DAG which stimulates PKCε to phosphorylate Thr1160 in insulin receptor leading to hepatic insulin resistance i.e., increased gluconeogenesis and decreased glycogen synthesis. Again, FFA metabolites e.g. acetyl CoA could directly stimulate gluconeogenesis [] 4) increased glucose enters the liver mainly through glucose transporter (GLUT2) and activates ChREBP pathway. Insulin-signaling activates SREBP1C pathway too. Both pathways increase DNL c) after progression to NASH, mitochondrial flexibility is lost leading to decreased fatty acid oxidation. Together with other toxic intermediate lipid, ER stress and ROS generation increase leading to hepatocytes death and release of inflammatory cytokines and chemokines. AKT, protein kinase B; ChREBP, carbohydrate response element-binding protein; DAG, sn 1,2 diacylglycerol; DNL, de novo lipogenesis; EGP, endogenous glucose production; ER, endoplasmic reticulum; FAO, fatty acid oxidation; FFA, free fatty acids; GLU, glucose; GNG, gluconeogenesis; INS, insulin; INS-R, insulin resistance; IR, insulin receptor; PI3K, phosphatidylinositol-3-kinase; PKC, protein kinase C; ROS, reactive oxygen species; SREBP1C; sterol regulatory element-binding proteins; TAG, triacylglycerol.

Candidate Homo sapiens genes, from OCR of the figure and alias matching: INS, INSR, IRS2
